LPS lipid A biosynthesis in Nitratidesulfovibrio vulgaris (strain DSM 19637 / Miyazaki F) (Desulfovibrio vulgaris)

Class: Bacterial outer membrane biogenesis

Member: Bifunctional protein GlmU, gene glmU (DvMF_1181), UniProt B8DKH2, EC 2.7.7.23, 2.3.1.157
  alpha-D-glucosamine 1-phosphate + acetyl-CoA = N-acetyl-alpha-D-glucosamine 1-phosphate + CoA + H(+) [RHEA:13725]
  N-acetyl-alpha-D-glucosamine 1-phosphate + UTP + H(+) = UDP-N-acetyl-alpha-D-glucosamine + diphosphate [RHEA:13509]
  Cofactors: Mg(2+)
  Location: Cytoplasm
  Function: Catalyzes the last two sequential reactions in the de novo biosynthetic pathway for UDP-N-acetylglucosamine (UDP-GlcNAc). The C-terminal domain catalyzes the transfer of acetyl group from acetyl coenzyme A to glucosamine-1-phosphate (GlcN-1-P) to produce N-acetylglucosamine-1-phosphate (GlcNAc-1-P), which is converted into UDP-GlcNAc by the transfer of uridine 5-monophosphate (from uridine 5-triphosphate), a reaction catalyzed by the N-terminal domain.
  Evidence for the pathway: by sequence model
Member: UDP-3-O-acylglucosamine N-acyltransferase, gene lpxD (DvMF_2999), UniProt B8DSI1, EC 2.3.1.191
  a UDP-3-O-[(3R)-3-hydroxyacyl]-alpha-D-glucosamine + a (3R)-hydroxyacyl-[ACP] = a UDP-2-N,3-O-bis[(3R)-3-hydroxyacyl]-alpha-D-glucosamine + holo-[ACP] + H(+) [RHEA:53836]
  Evidence for the pathway: by sequence model
